# Pituitary carcinoma
Organism: Homo sapiens
Source: DisGeNet, disease

Members (6):
AGTR1, CDKN1B, DRD2, GH1, IGF1, PRL